L-Asparagine Drug Metabolism Pathway (SMP0145311)

Organism: Homo sapiens
Category: Metabolic

Compounds and other labels in the diagram
L-Asparagine